Organism: Escherichia coli O45:K1 (strain S88 / ExPEC)

Member: Elongation factor P, gene efp (ECS88_4733), UniProt B7MKV2
  Location: Cytoplasm
  Function: Involved in peptide bond synthesis. Alleviates ribosome stalling that occurs when 3 or more consecutive Pro residues or the sequence PPG is present in a protein, possibly by augmenting the peptidyl transferase activity of the ribosome. Modification of Lys-34 is required for alleviation.
  Evidence for the pathway: by sequence model
Member: Elongation factor protein EfpL, gene efpL (ECS88_2320), UniProt B7MF86
  Location: Cytoplasm
  Function: Involved in peptide bond synthesis. Alleviates ribosome stalling at di-proline-containing sequences; in rare cases stalled nascent peptides lacking di-Pro can also be rescued.
  Evidence for the pathway: by sequence model

Pathway: polypeptide chain elongation (protein biosynthesis) in Escherichia coli O45:K1 (strain S88 / ExPEC).
